Model for apoptosis signaling in HSCs
Hematopoietic Stem Cells Need Two Signals to Prevent Apoptosis; Bcl-2 Can Provide One of These, Kitl/C-KIT Signaling the Other. Jos Domen, et al. J Exp Med. 2000 Dec 18;192(12):1707-1718. PMC2213494, Figure 8

Model for apoptosis signaling in HSCs. The middle two arrows in each panel represent the two active apoptosis pathways that need to be blocked. It is currently unclear whether these represent two completely separate pathways, or two actions within one pathway. White arrows and text show the inactive pathway. Black arrows and text show the active signaling pathway. Bcl-2 is meant to represent antiapoptosis Bcl-2 family members. The top panel shows Kitl signaling in the wild-type HSCs. Although the proliferative signal from Kitl is conveyed, apoptosis is blocked only partially at best. In the middle panel, transgene-derived BCL-2, in combination with Kitl/c-Kit–transmitted signals, blocks apoptosis, allowing the Kitl-conveyed proliferation, and possibly differentiation-inducing activities to be seen. In the bottom panel, multifactor stimulation also completely blocks apoptosis and results in specific proliferation/differentiation, depending on the factor combination used.

Possible Homo sapiens genes, matched automatically to the figure's text: KITLG, FUT1, RAPGEF5, KIT
